ERB1 (SGD:S000004652)
GO-CAM causal activity model. Organism: Saccharomyces cerevisiae S288C.

Annotated activities:
- ERB1 acts in ribosomal large subunit biogenesis [physical interaction: PMID 16287855]
- ERB1 has no recorded molecular function [no data found: GO_REF:0000015]
- ERB1 acts in rRNA processing [mutant phenotype: PMID 11522832]
Other statements:
- ERB1 (located in nucleolus) [high throughput direct assay: PMID 14562095]
- ERB1 (located in nucleus) [high throughput direct assay: PMID 14562095]
- ERB1 (part of PeBoW complex) [physical interaction: PMID 16287855]
- ERB1 (part of preribosome, large subunit precursor) [direct assay: PMID 11583614]